jam3b (ZFIN:ZDB-GENE-030131-441)
Organism: Danio rerio
Type: Gene Ontology causal activity model

Annotated activities:
- jam3b acts causally upstream of or within myoblast fusion [genetic interaction: PMID 22180726]
- jam3b has protein binding [physical interaction: PMID 18296487]